Organism: Mus musculus

Ligands in cell-cell communication lists:
1. Jam2 (Junctional adhesion molecule B): listed by Baccin 2020, CellChatDB v2, ConnectomeDB2025, NicheNet v1, OmniPath ligrecextra; JAM signalling; cell-cell contact; KEGG: mmu04514; inferred from the human pair; predicted; membrane ligand; curators' verdict: correct; PMID 25119047, 15065765
2. Cgn (Cingulin): listed by Baccin 2020, Cain 2020, Skelly 2018; membrane ligand; curators' verdict: not expressed; PMID 10877843
3. a: listed by Baccin 2020, NicheNet v1, Skelly 2018; predicted; other ligand; curators' verdict: not expressed; PMID 11447115
4. [this receptor] (Junctional adhesion molecule A): listed by CellChatDB v2, NicheNet v1; JAM signalling; cell-cell contact; KEGG: mmu04514
5. Jam3 (Junctional adhesion molecule C): listed by CellChatDB v2, OmniPath ligrecextra; JAM signalling; cell-cell contact; KEGG: mmu04514; PMID 15065765
6. A0A5F8MPT6: listed by OmniPath ligrecextra; PMID 10877843
7. Asip (Agouti-signaling protein): listed by OmniPath ligrecextra; PMID 11447115
8. Bdnf (Neurotrophic factor BDNF precursor form): listed by NicheNet v1; predicted
9. Itgal (Integrin alpha-L): listed by NicheNet v1; predicted
10. Itgb2 (Integrin beta-2): listed by NicheNet v1; predicted
11. Pard3 (Partitioning defective 3 homolog): listed by Cain 2020
12. Tgfb1 (Transforming growth factor beta-1 proprotein): listed by NicheNet v1; predicted

Receptor: F11r
Protein name: Junctional adhesion molecule A